A KEGG ortholog group

Functional classification:
* KEGG Orthology (KO) > Brite Hierarchies > Protein families: genetic information processing > Transcription factors
* Transcription factors > Prokaryotic type > Helix-turn-helix > XRE family

Name of this ortholog: XRE family transcriptional regulator, master regulator for biofilm formation
KEGG ortholog K19449
Symbol: sinR

Genes in model organisms:
* Bacillus subtilis subsp. subtilis 168: sinR

Cross-references:
* COG: COG1396

References:
* Kearns DB et al. A master regulator for biofilm formation by Bacillus subtilis. Mol Microbiol 55:739-49 (2005) PMID:15661000
